Pathway figure: miR-29a-5p Inhibits Prenatal Hair Placode Formation Through Targeting EDAR by ceRNA Regulatory Network
Paper: miR-29a-5p Inhibits Prenatal Hair Placode Formation Through Targeting EDAR by ceRNA Regulatory Network. Yao Jiang, et al. Front Cell Dev Biol. 2022;10:902026. PMC9133881, F5
Automatic matches of the figure's words to Homo sapiens gene names (unchecked): CTNNB1, BMP2, BMP4, LHX2, FGF20, DKK4, EDA, EDAR, EDARADD, PC, BAS, PKM, CIT

Caption: The molecular mechanism of lncRNA627.1/miR-29a-5p/EDAR involved in hair placode formation and expression of EDAR related genes detected in the EDA/EDAR signaling pathway. (A) miR-29a-5p inhibited cell proliferation to suppress the formation of hair placodes by targeting EDAR; (B) Schematic illustrating the association between downstream/upstream target gene expression and EDAR in the EDA/EDAR signaling pathway; (C) The expression of EDAR related genes, Wnt5a, CTNNB1, EDA, EDARADD, NFKB1, CCND1, FGF20, Wnt10b, DKK4, BMP2, and BMP4, in normal and hairless pig skins, at stages E39, E41, E45, E52, and E60.
